EC 2.6.1.94: 2'-deamino-2'-hydroxyneamine transaminase

Reaction catalysed:
- 2'-deamino-2'-hydroxyneamine + 2-oxoglutarate = 2'-deamino-2'-hydroxy-6'-dehydroparomamine + L-glutamate
Comments:
- The reaction occurs in vivo in the opposite direction.
- Involved in the biosynthetic pathway of kanamycin A and kanamycin D.
- The enzyme, characterized from the bacterium Streptomyces kanamyceticus, can also catalyze EC 2.6.1.93.
Class: Transferases (EC 2.-.-.-) > Transferring nitrogenous groups (EC 2.6.-.-) > Transaminases (EC 2.6.1.-)
Rhea reactions: 2'-deamino-2'-hydroxyneamine + 2-oxoglutarate = 2'-deamino-2'-hydroxy-6'-dehydroparomamine + L-glutamate (RHEA:34299)
Cofactors recorded on its proteins: pyridoxal 5'-phosphate (1)
Pathways recorded on its proteins:
- Antibiotic biosynthesis; kanamycin biosynthesis (1)

Swiss-Prot proteins (1 in 1 organisms):
- Streptomyces kanamyceticus: kacL (Q6L741)
